Kinetic measurements of one enzymatic reaction
Gallus gallus: alcohol dehydrogenase (NADP+) (EC 1.1.1.2). Source: Isolation and characterization of multiforms of aldehyde reductase in chicken kidney (PMID 6343086).
  reverse direction; tissue kidney; rate law Michaelis-Menten; pH 6, 25 °C; Km(Indole-3-acetaldehyde) 0.0037 M, concentration(NADPH) 8e-05 M, Vmax 0.00018 mol s^-1 g^-1
  reverse direction; tissue kidney; rate law Michaelis-Menten; pH 6, 25 °C; Km(Indole-3-acetaldehyde) 0.00032 M, Vmax 5.567e-05 mol s^-1 g^-1, concentration(NADPH) 8e-05 M
  reverse direction; tissue kidney; rate law Michaelis-Menten; pH 6, 25 °C; Km(Indole-3-acetaldehyde) 0.003 M, concentration(NADPH) 8e-05 M, Vmax 0.0001433 mol s^-1 g^-1
Gallus gallus: aldehyde reductase (EC 1.1.1.21). Source: Isolation and characterization of multiforms of aldehyde reductase in chicken kidney (PMID 6343086).
  reverse direction; tissue kidney; rate law Michaelis-Menten; pH 6, 25 °C; Km(Indole-3-acetaldehyde) 0.01 M, Vmax 0.0001083 mol s^-1 g^-1, concentration(NADPH) 8e-05 M
  reverse direction; tissue kidney; rate law Michaelis-Menten; pH 6, 25 °C; Km(Indole-3-acetaldehyde) 0.011 M, Vmax 9.167e-05 mol s^-1 g^-1, concentration(NADPH) 8e-05 M
Homo sapiens: aldehyde reductase (EC 1.1.1.21), AKR1B1 (P15121). Source: Purification and characterization of human-brain aldose reductase (PMID 6814912).
  reverse direction; tissue brain; rate law Michaelis-Menten; pH 7, 25 °C; kcat 0.48 s^-1, concentration(NADPH) 8e-05 M, Km(Indole-3-acetaldehyde) 1.6e-05 M
Sus scrofa: alcohol dehydrogenase (NADP+) (EC 1.1.1.2), AKR1A1 (P50578). Source: The purification and properties of an NADPH-linked aldehyde reductase from pig brain (PMID 4145890).
  reverse direction; tissue brain; pH 7.2, 30 °C; concentration(NADPH) 0.00015 M, Km(Indole-3-acetaldehyde) 0.002 M
Sus scrofa: aldehyde reductase (EC 1.1.1.21), AKR1B1 (P80276). Source: Pig muscle aldehyde reductase. Identity of pig muscle aldehyde reductase with pig lens aldose reductase and with the low Km aldehyde reductase of pig brain and pig kidney (PMID 6339488).
  forward direction; tissue muscle; recombinant; pH 6.5, 30 °C; Km(Indole-3-acetaldehyde) 3.5e-05 ± 5e-06 M, concentration(NADPH) 0.00016 M, kcat/Km(Indole-3-acetaldehyde) 6.2e+04 M^-1 s^-1, kcat 2.2 s^-1
  forward direction; tissue kidney; recombinant; pH 6.5, 30 °C; Km(Indole-3-acetaldehyde) 0.0007 ± 0.0006 M, kcat/Km(Indole-3-acetaldehyde) 2.5e+04 M^-1 s^-1, kcat 15 s^-1, concentration(NADPH) 0.00016 M

Reaction: NADP+ + Indole-3-ethanol <-> H+ + NADPH + Indole-3-acetaldehyde (SABIO-RK)
Pathways: Tryptophan metabolism
KEGG Reaction: R02680
MetaNetX Reaction: MNXR107662
Rhea Reaction: 17039
MetaCyc Reaction: RXN-10717